MNXR164425: reaction in the MetaNetX namespace

Reaction: 11-deoxoglycyrrhetinate + an oxidized flavin + H2O = a reduced flavin + O2 + 30-oxo-beta-amyrin
Not balanced or not checked.
Compounds:
- 11-deoxoglycyrrhetinate (MNXM1372155; metacycM:CPD-14486), C30H48O3, charge 0, SMILES CC1(C)C2CC[C@]3(C)C(CC=C4[C@@H]5C[C@@](C)(C(=O)O)CC[C@]5(C)CC[C@]43C)[C@@]2(C)CC[C@@H]1O
- an oxidized flavin (MNXM729100; chebi:60531), C12H8N4O2*, charge -1, SMILES [*]N1C2=CC(C)=C(C)C=C2N=C2C(=O)[N-]C(=O)N=C21
- H2O (WATER; mnx:WATER), H2O, charge 0, SMILES [H]O[H]
- a reduced flavin (MNXM728238; chebi:62787), C12H11N4O2*, charge 0, SMILES [*]N1C2=CC(C)=C(C)C=C2NC2=C1NC(=O)NC2=O
- O2 (MNXM735438; chebi:15379), O2, charge 0, SMILES O=O
- 30-oxo-beta-amyrin (MNXM819061; metacycM:CPD-21333), C30H48O2, charge 0, SMILES CC1(C)C2CC[C@]3(C)C(CC=C4C5C[C@@](C)(C=O)CC[C@]5(C)CC[C@]43C)[C@@]2(C)CC[C@@H]1O

The same reaction in each source database:
- MetaCyc RXN-19713: 30-oxo-beta-amyrin + dioxygen + a reduced [NADPH-hemoprotein reductase] => 11-deoxoglycyrrhetinate + H2O + an oxidized [NADPH-hemoprotein reductase]
